EC 3.6.3, catalysing transmembrane movement of substances (SABIO-RK enzyme)
Class: Hydrolases > Acting on acid anhydrides > catalysing transmembrane movement of substances

Reactions measured:
- ATP + H2O <-> ADP + Phosphate